A biosynthetic gene cluster
Organism: Nocardiopsis sp. FU 40 (NCBI taxon 2914159)
Biosynthetic class: PKS
Locus: JF819834.1
Annotation: completeness unknown, quality questionable.

Genes, in cluster order
apoF (AEP40905.1; 481 aa, + strand): carboxylic ester hydrolase
apoH4 (AEP40906.1; 335 aa, - strand): NDP-4-keto-6-deoxyhexose 4-ketoreductase. predicted role: biosynthetic, additional; domain order NAD_binding_4
apoGT3 (AEP40907.1; 424 aa, + strand): glycosyl transferase. predicted role: biosynthetic, additional; domains MGT
apoH3 (AEP40908.1; 330 aa, + strand): NDP-4-keto-6-deoxyhexose reductase. predicted role: biosynthetic, additional
apoM5 (AEP40909.1; 424 aa, - strand): sugar 3-C-methyl transferase
apoH2 (AEP40910.1; 324 aa, - strand): putative dNDP-hexose 3-ketoreductase. predicted role: biosynthetic, additional
apoH1 (AEP40911.1; 486 aa, - strand): NDP-hexose 2,3-dehydratase
apoGT2 (AEP40912.1; 389 aa, + strand): glycosyl transferases, related to UDP-glucuronosyltransferase. predicted role: biosynthetic, additional; domains MGT
apoD1 (AEP40913.1; 419 aa, - strand): terminal dioxygenase large alpha-subunit
apoD2 (AEP40914.1; 198 aa, - strand): terminal dioxygenase small beta-subunit
apoD3 (AEP40915.1; 110 aa, - strand): dioxygenase ferredoxin subunit
apoM4 (AEP40916.1; 327 aa, - strand): rebeccamycin sugar 4'-O-methyltransferase. predicted role: biosynthetic, additional; domain order oMT
apoS11 (AEP40917.1; 262 aa, + strand): thioesterase. predicted role: biosynthetic, additional; domain order Thioesterase
apoR4 (AEP40918.1; 1042 aa, + strand): transcriptional regulator, SARP family. predicted role: regulatory
apoM3 (AEP40919.1; 261 aa, + strand): O-methyltransferase
apoM2 (AEP40920.1; 178 aa, + strand): caffeoyl-CoA o-methyltransferase. predicted role: biosynthetic, additional; domains Methyltransf_3, PCMT
apoE (AEP40921.1; 360 aa, - strand): haloacid dehalogenase-like hydrolases, methoxymalonyl-ACP biosynthesis. predicted role: biosynthetic, additional; domain order FkbH
apoI (AEP40922.1; 374 aa, - strand): acyl CoA dehydrogenase. predicted role: biosynthetic, additional; domains Acyl-CoA_dh_N, Acyl-CoA_dh_M, Acyl-CoA_dh_1
apoJ (AEP40923.1; 97 aa, - strand): acyl-carrier protein. predicted role: biosynthetic, additional
apoK (AEP40924.1; 288 aa, - strand): 3-hydroxyacyl-CoA dehydrogenase. predicted role: biosynthetic, additional
apoS10 (AEP40925.1; 1488 aa, - strand): polyketide synthase type I. predicted role: biosynthetic; domain order PKS_Docking_Nterm - PKS_KS(Modular-KS) - PKS_AT - PKS_DH - PKS_KR
apoR3 (AEP40926.1; 344 aa, - strand): operon transcriptional regulator
apoR2 (AEP40927.1; 707 aa, - strand): SARP transcriptional regulator. predicted role: regulatory
apoC (AEP40928.1; 337 aa, - strand): NAD binding oxidoreductase. predicted role: biosynthetic, additional
apoB (AEP40929.1; 566 aa, - strand): glucose-methanol-choline oxidoreductase
apoG (AEP40930.1; 180 aa, + strand): polyketide cyclase
apoP (AEP40931.1; 397 aa, - strand): cytochrome P450 monooxygenase. predicted role: biosynthetic, additional; domains p450
apoS8 (AEP40932.1; 1877 aa, - strand): polyketide synthase type I. predicted role: biosynthetic; domain order PKS_KS(Modular-KS) - PKS_AT - PKS_DH - PKS_KR - PKS_PP - Thioesterase
apoGT1 (AEP40933.1; 376 aa, - strand): UDP-glucosyl transferase. predicted role: biosynthetic, additional; domains MGT
apoS7 (AEP40934.1; 3502 aa, - strand): polyketide synthase type I. predicted role: biosynthetic; domain order PKS_Docking_Nterm - PKS_KS(Modular-KS) - PKS_AT - PKS_DH - PKS_KR - PKS_PP - PKS_KS(Modular-KS) - PKS_AT - PKS_DH - PKS_KR - PKS_PP - PKS_Docking_Cterm
apoS6 (AEP40935.1; 3315 aa, - strand): polyketide synthase type I. predicted role: biosynthetic; domain order PKS_KS(Modular-KS) - PKS_AT - PKS_DH - PKS_KR - ACP - PKS_KS(Modular-KS) - PKS_AT - PKS_KR - ACP - PKS_Docking_Cterm
apoS5 (AEP40936.1; 5266 aa, - strand): polyketide synthase type I. predicted role: biosynthetic; domain order PKS_Docking_Nterm - PKS_KS(Modular-KS) - PKS_AT - PKS_KR - PKS_PP - PKS_KS(Modular-KS) - PKS_AT - PKS_DH - PKS_ER - PKS_KR - PKS_PP - PKS_KS(Modular-KS) - PKS_AT - PKS_DH - PKS_KR - ACP - PKS_Docking_Cterm
apoS4 (AEP40937.1; 1122 aa, - strand): polyketide synthase type I. predicted role: biosynthetic, additional; domain order PKS_AT - PKS_KR - PKS_PP - PKS_Docking_Cterm
apoS3 (AEP40938.1; 455 aa, - strand): polyketide synthase type I. predicted role: biosynthetic, additional; domain order PKS_Docking_Nterm - PKS_KS(Modular-KS)
apoS2 (AEP40939.1; 1787 aa, - strand): polyketide synthase type I. predicted role: biosynthetic; domain order PKS_Docking_Nterm - PKS_KS(Modular-KS) - PKS_AT - PKS_DH - PKS_KR - PKS_PP - PKS_Docking_Cterm
apoS1 (AEP40940.1; 6264 aa, - strand): polyketide synthase type I. predicted role: biosynthetic; domain order PKS_KS(Hybrid-KS) - PKS_AT - PKS_KR - ACP - PKS_KS(Modular-KS) - PKS_AT - PKS_DH - PKS_KR - ACP - PKS_KS(Modular-KS) - PKS_AT - PKS_KR - PKS_PP - PKS_KS(Modular-KS) - PKS_AT - PKS_KR - PKS_PP - PKS_Docking_Cterm
apoM1 (AEP40941.1; 263 aa, + strand): sugar O-methyltransferase
apoA (AEP40942.1; 376 aa, + strand): unknown
apoR1 (AEP40943.1; 949 aa, - strand): SARP transcriptional regulator. predicted role: regulatory

References: PMID 21869849

This cluster makes apoptolidin (MIBiG BGC0000021).

Compounds
apoptolidin: C58H96O21, 1128.6444 Da; SMILES COC[C@@H](C[C@H]1O[C@@](O)([C@H](O)[C@@H]2C[C@H](OC)[C@@H](O)CC\C=C(/C)\C=C\[C@@H](O[C@@H]3O[C@@H](C)[C@H](OC)[C@@H](O)[C@@H]3O)[C@H](C)\C=C(/C)\C=C(/C)\C=C(C)\C(=O)O2)[C@H](C)[C@@H](O)[C@H]1C)O[C@H]1C[C@](C)(O)[C@@H](O[C@H]2C[C@@H](OC)[C@H](O)[C@@H](C)O2)[C@H](C)O1; bioactivity: cytotoxic; database ids npatlas:NPA013146, pubchem:44403674